ampullosporin
Rattus norvegicus, Comparative Toxicogenomics Database, MeSH C109004

Interactions in context:
- [ampullosporin co-treated with Ketamine] results in increased expression of ADAM24 mRNA (PMID 16635253)
- [ampullosporin co-treated with Ketamine] results in decreased expression of ADCYAP1 mRNA (PMID 16635253)
- [ampullosporin co-treated with Ketamine] results in increased expression of AGT mRNA (PMID 16635253)
- [ampullosporin co-treated with Ketamine] results in increased expression of ALAS1 mRNA (PMID 16635253)
- [ampullosporin co-treated with Ketamine] results in decreased expression of ALPL mRNA (PMID 16635253)
- [ampullosporin co-treated with Ketamine] results in increased expression of AMHR2 mRNA (PMID 16635253)
- [ampullosporin co-treated with Ketamine] results in decreased expression of ANXA5 mRNA (PMID 16635253)
- [ampullosporin co-treated with Ketamine] results in decreased expression of ARF3 mRNA (PMID 16635253)
- [ampullosporin co-treated with Ketamine] results in increased expression of BTG1 mRNA (PMID 16635253)
- [ampullosporin co-treated with Ketamine] results in increased expression of CALB2 mRNA (PMID 16635253)
- [ampullosporin co-treated with Ketamine] results in increased expression of CAMKK2 mRNA (PMID 16635253)
- [ampullosporin co-treated with Ketamine] results in increased expression of CAR8 mRNA (PMID 16635253)
- [ampullosporin co-treated with Ketamine] results in decreased expression of CCK mRNA (PMID 16635253)
- [ampullosporin co-treated with Ketamine] results in increased expression of CD63 mRNA (PMID 16635253)
- [ampullosporin co-treated with Ketamine] results in increased expression of CDH15 mRNA (PMID 16635253)
- [ampullosporin co-treated with Ketamine] results in increased expression of CHD7 mRNA (PMID 16635253)
- [ampullosporin co-treated with Ketamine] results in increased expression of CITED2 mRNA (PMID 16635253)
- [ampullosporin co-treated with Ketamine] results in increased expression of COL18A1 mRNA (PMID 16635253)
- [ampullosporin co-treated with Ketamine] results in increased expression of CPG21 mRNA (PMID 16635253)
- [ampullosporin co-treated with Ketamine] results in decreased expression of CSRP2 mRNA (PMID 16635253)
- [ampullosporin co-treated with Ketamine] results in decreased expression of CYFIP2 mRNA (PMID 16635253)
- [ampullosporin co-treated with Ketamine] results in increased expression of DAO mRNA (PMID 16635253)
- [ampullosporin co-treated with Ketamine] results in increased expression of DGKG mRNA (PMID 16635253)
- [ampullosporin co-treated with Ketamine] results in increased expression of FAT1 mRNA (PMID 16635253)
- [ampullosporin co-treated with Ketamine] results in increased expression of FXYD1 mRNA (PMID 16635253)
- [ampullosporin co-treated with Ketamine] results in increased expression of GABRA6 mRNA (PMID 16635253)
- [ampullosporin co-treated with Ketamine] results in increased expression of GABRD mRNA (PMID 16635253)
- [ampullosporin co-treated with Ketamine] results in decreased expression of GFRA2 mRNA (PMID 16635253)
- [ampullosporin co-treated with Ketamine] results in increased expression of GRID2 mRNA (PMID 16635253)
- [ampullosporin co-treated with Ketamine] results in increased expression of GRM1 mRNA (PMID 16635253)
- [ampullosporin co-treated with Ketamine] results in increased expression of GRM4 mRNA (PMID 16635253)
- [ampullosporin co-treated with Ketamine] results in increased expression of H1F0 mRNA (PMID 16635253)
- [ampullosporin co-treated with Ketamine] results in increased expression of H1F4 mRNA (PMID 16635253)
- [ampullosporin co-treated with Ketamine] results in increased expression of HPCAL1 mRNA (PMID 16635253)
- [ampullosporin co-treated with Ketamine] results in increased expression of IGF2 mRNA (PMID 16635253)
- [ampullosporin co-treated with Ketamine] results in increased expression of IGFBP2 mRNA (PMID 16635253)
- [ampullosporin co-treated with Ketamine] results in increased expression of KCNC1 mRNA (PMID 16635253)
- [ampullosporin co-treated with Ketamine] results in increased expression of KCNJ12 mRNA (PMID 16635253)
- [ampullosporin co-treated with Ketamine] results in decreased expression of KCNMB4 mRNA (PMID 16635253)
- [ampullosporin co-treated with Ketamine] results in increased expression of KIF13A mRNA (PMID 16635253)
- [ampullosporin co-treated with Ketamine] results in decreased expression of KIFC2 mRNA (PMID 16635253)
- [ampullosporin co-treated with Ketamine] results in increased expression of KLK6 mRNA (PMID 16635253)
- [ampullosporin co-treated with Ketamine] results in increased expression of LGALS1 mRNA (PMID 16635253)
- [ampullosporin co-treated with Ketamine] results in decreased expression of LZTS1 mRNA (PMID 16635253)
- [ampullosporin co-treated with Ketamine] results in increased expression of MAB21L2 mRNA (PMID 16635253)
- [ampullosporin co-treated with Ketamine] results in increased expression of NEFH mRNA (PMID 16635253)
- [ampullosporin co-treated with Ketamine] results in increased expression of NEUROD1 mRNA (PMID 16635253)
- [ampullosporin co-treated with Ketamine] results in increased expression of NREP mRNA (PMID 16635253)
- [ampullosporin co-treated with Ketamine] results in decreased expression of NSMF mRNA (PMID 16635253)
- [ampullosporin co-treated with Ketamine] results in increased expression of PATJ mRNA (PMID 16635253)
- [ampullosporin co-treated with Ketamine] results in increased expression of PCSK6 mRNA (PMID 16635253)
- [ampullosporin co-treated with Ketamine] results in decreased expression of PDE2A mRNA (PMID 16635253)
- [ampullosporin co-treated with Ketamine] results in decreased expression of PER2 mRNA (PMID 16635253)
- [ampullosporin co-treated with Ketamine] results in increased expression of PEX6 mRNA (PMID 16635253)
- [ampullosporin co-treated with Ketamine] results in increased expression of PPM1D mRNA (PMID 16635253)
- [ampullosporin co-treated with Ketamine] results in increased expression of PTGDS mRNA (PMID 16635253)
- [ampullosporin co-treated with Ketamine] results in decreased expression of PTGFRN mRNA (PMID 16635253)
- [ampullosporin co-treated with Ketamine] results in decreased expression of PTK2B mRNA (PMID 16635253)
- [ampullosporin co-treated with Ketamine] results in decreased expression of PTPN5 mRNA (PMID 16635253)
- [ampullosporin co-treated with Ketamine] results in increased expression of PTPRR mRNA (PMID 16635253)
- [ampullosporin co-treated with Ketamine] results in increased expression of PVALB mRNA (PMID 16635253)
- [ampullosporin co-treated with Ketamine] results in increased expression of RBP mRNA (PMID 16635253)
- [ampullosporin co-treated with Ketamine] results in decreased expression of RGS12 mRNA (PMID 16635253)
- [ampullosporin co-treated with Ketamine] results in increased expression of RGS3 mRNA (PMID 16635253)
- [ampullosporin co-treated with Ketamine] results in decreased expression of RGS4 mRNA (PMID 16635253)
- [ampullosporin co-treated with Ketamine] results in increased expression of RPL24 mRNA (PMID 16635253)
- [ampullosporin co-treated with Ketamine] results in increased expression of RPS6KA1 mRNA (PMID 16635253)
- [ampullosporin co-treated with Ketamine] results in increased expression of SDC1 mRNA (PMID 16635253)
- [ampullosporin co-treated with Ketamine] results in increased expression of SH3BP5 mRNA (PMID 16635253)
- [ampullosporin co-treated with Ketamine] results in increased expression of SLC1A6 mRNA (PMID 16635253)
- [ampullosporin co-treated with Ketamine] results in decreased expression of SMPD3 mRNA (PMID 16635253)
- [ampullosporin co-treated with Ketamine] results in increased expression of SPARC mRNA (PMID 16635253)
- [ampullosporin co-treated with Ketamine] results in increased expression of SPP1 mRNA (PMID 16635253)
- [ampullosporin co-treated with Ketamine] results in decreased expression of SSTR1 mRNA (PMID 16635253)
- [ampullosporin co-treated with Ketamine] results in increased expression of SSTR3 mRNA (PMID 16635253)
- [ampullosporin co-treated with Ketamine] results in increased expression of TF mRNA (PMID 16635253)
- [ampullosporin co-treated with Ketamine] results in increased expression of TTR mRNA (PMID 16635253)
